Organism: Arabidopsis thaliana
Source: ATRM (Arabidopsis Transcriptional Regulatory Map)

Activated targets (5):
- AMS (AT2G16910), basic helix-loop-helix (bHLH) DNA-binding superfamily protein: PMID 17138695, 20118226
- AT3G23770, O-Glycosyl hydrolases family 17 protein: PMID 17666023
- TDF1 (AT3G28470), Duplicated homeodomain-like superfamily protein: PMID 18397379
- LTP12 (AT3G51590), lipid transfer protein 12: PMID 17666023
- MS1 (AT5G22260), RING/FYVE/PHD zinc finger superfamily protein: PMID 17666023, 20118226

Regulon: DYT1 regulon
Regulator gene: AT4G21330, basic helix-loop-helix (bHLH) DNA-binding superfamily protein
